Curated chemical-gene interactions, Comparative Toxicogenomics Database
Organism: Danio rerio

The compound results in increased expression of mRNA:
- myb, runx1 (PMID 25517940)

Effects on cell and tissue processes:
- [the compound affects embryo development] which affects bone development, in Embryo, Nonmammalian, Jaw (PMID 34838787)
- [the compound affects embryo development] which affects bone development, in Embryo, Nonmammalian, Tail (PMID 34838787)
- the compound affects embryo development, in Embryo, Nonmammalian (PMID 34838787)
- [the compound affects embryo development] which affects eye development, in Embryo, Nonmammalian, Eye (PMID 34838787)
- [the compound affects embryo development] which results in decreased pigmentation, in Embryo, Nonmammalian, Body Regions (PMID 34838787)
- [the compound affects embryo development] which results in decreased pigmentation, in Embryo, Nonmammalian, Skin (PMID 34838787)
- the compound results in increased erythrocyte differentiation, in Hematopoietic System (PMID 25517940)
- the compound affects regulation of heart rate, in Embryo, Nonmammalian (PMID 34838787)

Compound: Metoprolol (MeSH D008790)
